Left side:
- all-trans-retinyl hexadecanoate [all-trans-retinyl palmitate]: CHEBI:17616; formula C36H60O2, charge 0; SMILES CCCCCCCCCCCCCCCC(=O)OC/C=C(C)/C=C/C=C(C)/C=C/C1=C(C)CCCC1(C)C
- H2O [water]: CHEBI:15377; formula H2O, charge 0; SMILES O
Right side:
- all-trans-retinol: CHEBI:17336; formula C20H30O, charge 0; SMILES CC1=C(/C=C/C(C)=C/C=C/C(C)=C/CO)C(C)(C)CCC1
- hexadecanoate: CHEBI:7896; formula C16H31O2, charge -1; SMILES CCCCCCCCCCCCCCCC(=O)[O-]
- H(+) [hydron]: CHEBI:15378; formula H, charge 1; SMILES [H+]
Reaction SMILES (left to right): CCCCCCCCCCCCCCCC(=O)OC/C=C(C)/C=C/C=C(C)/C=C/C1=C(C)CCCC1(C)C.[H]O[H]>>CC1=C(/C=C/C(C)=C/C=C/C(C)=C/CO)C(C)(C)CCC1.CCCCCCCCCCCCCCCC(=O)[O-].[H+]
Status: approved, chemically balanced.

Enzymes curated in Swiss-Prot (29 proteins, 11 organisms):
- Homo sapiens (Human): PNLIP, Pancreatic triacylglycerol lipase (P16233; physiological direction left-to-right; experimental; PMID:10769148); PNPLA4, Patatin-like phospholipase domain-containing protein 4 (P41247; physiological direction left-to-right; experimental; PMID:15955102, PMID:17603008); LIPE, Hormone-sensitive lipase (Q05469; physiological direction left-to-right; experimental; PMID:15955102)
- Mus musculus (Mouse): Lipe, Hormone-sensitive lipase (P54310; physiological direction left-to-right; experimental; PMID:15550674); Ces1e, Carboxylesterase 1E (Q64176; physiological direction left-to-right; by similarity); Pnlip, Pancreatic triacylglycerol lipase (Q6P8U6; physiological direction left-to-right; by similarity); Ces2e, Pyrethroid hydrolase Ces2e (Q8BK48; physiological direction left-to-right; by similarity); Ces2a, Pyrethroid hydrolase Ces2a (Q8QZR3; physiological direction left-to-right; by similarity); Ces1d, Carboxylesterase 1D (Q8VCT4; physiological direction left-to-right; by similarity); Ces2c, Acylcarnitine hydrolase (Q91WG0; physiological direction left-to-right; by similarity); Ces1f, Carboxylesterase 1F (Q91WU0; physiological direction left-to-right; by similarity)
- Rattus norvegicus (Rat): Ces2e, Pyrethroid hydrolase Ces2e (G3V7J5; physiological direction left-to-right; experimental; PMID:12230550); Ces2c, Acylcarnitine hydrolase (O70631; physiological direction left-to-right; curator inference; PMID:12230550); Lipe, Hormone-sensitive lipase (P15304; physiological direction left-to-right; experimental; PMID:9162045); Ces1d, Carboxylesterase 1D (P16303; physiological direction left-to-right; experimental; PMID:12230550); Pnlip, Pancreatic triacylglycerol lipase (P27657; physiological direction left-to-right; by similarity); Ces1e, Carboxylesterase 1E (Q63108; physiological direction left-to-right; experimental; PMID:12230550); Ces1f, Liver carboxylesterase 1F (Q64573; physiological direction left-to-right; experimental; PMID:12230550); Ces2a, Pyrethroid hydrolase Ces2a (Q8K3R0; physiological direction left-to-right; experimental; PMID:12230550)
- Bos taurus (Bovine): LIPE, Hormone-sensitive lipase (P16386; physiological direction left-to-right; by similarity)
- Cavia porcellus (Guinea pig): PNLIP, Pancreatic triacylglycerol lipase (P50903; physiological direction left-to-right; by similarity)
- Equus caballus (Horse): PNLIP, Pancreatic triacylglycerol lipase (P29183; physiological direction left-to-right; by similarity)
- Felis catus (Cat) (Felis silvestris catus): PNLIP, Pancreatic triacylglycerol lipase (P83629; physiological direction left-to-right; by similarity)
- Ictidomys tridecemlineatus (Thirteen-lined ground squirrel) (Spermophilus tridecemlineatus): PNLIP, Pancreatic triacylglycerol lipase (O88354; physiological direction left-to-right; by similarity); LIPE, Hormone-sensitive lipase (Q9R101; physiological direction left-to-right; by similarity)
- Myocastor coypus (Coypu) (Mus coypus): PNLIP, Pancreatic triacylglycerol lipase (Q64425; physiological direction left-to-right; by similarity)
- Oryctolagus cuniculus (Rabbit): PNLIP, Pancreatic triacylglycerol lipase (Q02157; physiological direction left-to-right; by similarity)
- Sus scrofa (Pig): PNLIP, Pancreatic triacylglycerol lipase (P00591; physiological direction left-to-right; by similarity); LIPE, Hormone-sensitive lipase (Q68J42; physiological direction left-to-right; by similarity)

Literature: PMID:15550674, PMID:9490062, PMID:12230550, PMID:9162045

These participants make up RHEA:13933: all-trans-retinyl hexadecanoate + H2O = all-trans-retinol + hexadecanoate + H(+)
Gene Ontology function: GO:0047376 all-trans-retinyl-palmitate hydrolase, all-trans-retinol forming activity
Cross-references: Reactome R-HSA-975593.4; Reactome R-HSA-975594.2; MetaCyc 3.1.1.64-RXN; Reactome R-HSA-8848355.5; KEGG R02368
Specific form of: all-trans-retinyl hexadecanoate + H2O = retinol + hexadecanoate + H(+) (RHEA:21508); an all-trans-retinyl ester + H2O = all-trans-retinol + a fatty acid + H(+) (RHEA:38555)
